Small Molecules and Their Effect on the Molecular Mechanisms of Early Retinal Organoid Development
The Role of Small Molecules and Their Effect on the Molecular Mechanisms of Early Retinal Organoid Development. Philip E. Wagstaff, et al. Int J Mol Sci. 2021 Jul;22(13):7081. PMC8268497, F6

The notch signaling pathway. The multistep notch signaling pathway is presented from left to right in the figure. The first stage of notch signaling occurs in the ligand containing cell (top), where inactive ligands are ubiquitinated by Mib1 to become active. The ligands can then bind to a notch receptor present in the target cell membrane (middle). This receptor has an extracellular domain and an intracellular domain. The extracellular domain is cleaved by the metalloprotease ADAM10, before being endocytosed by the ligand containing cell. The intracellular domain in the target cell is then cleaved by γ-secretase and transported to the nucleus (bottom). Here, it forms a complex with Rbpj and Mam, activating transcription of target genes such as HES1 and HES5.

Possible Homo sapiens genes, matched automatically to the figure's text: MIB1, ADAM10, RBPJ
Possible Mus musculus genes, matched automatically to the figure's text: Mib1, Adam10, Rbpj
